Pathway figure: Oxidative Stress and Lipid Peroxidation: Prospective Associations Between Ferroptosis and Delayed Wound Healing in Diabetic Ulcers
Paper: Oxidative Stress and Lipid Peroxidation: Prospective Associations Between Ferroptosis and Delayed Wound Healing in Diabetic Ulcers. Jiawei Feng, et al. Front Cell Dev Biol. 2022;10:898657. PMC9304626, F1
Candidate Homo sapiens genes, from OCR of the figure and alias matching: SLC7A11, GSS, GPX4

Caption: Schematic diagram of the mechanism of ferroptosis in diabetic ulcers and the mechanism of ferrostatin-1 repairing diabetic ulcers by inhibiting ferroptosis through PI3K-AKT. In diabetic ulcers, the synthesis of lipid peroxidation products is gradually increased as the increasing amount of glucose enters the cells. Under the action of intracellular iron ions, lipid peroxides continue to accumulate, thereby attacking cellular DNA and other biological macromolecules in the granulation tissue of ulcerated skin, ultimately triggering cellular ferroptosis. Ferrostatin-1, an inhibitor of ferroptosis, can reduce lipid peroxidative damage by activating the PI3K-AKT signaling pathway to block the pathway of ferroptosis, and at the same time promoting the regeneration, differentiation, and migration of vascular endothelial cells and epithelial cells, thereby effectively improving the ability of wound healing. In the process of ferroptosis, SLC7A11, SLC3A2, and the consume of glutathione lead to the accumulation of iron-dependent ROS. In addition, glucose and glutamine metabolism will decrease the levels of glutathione and glutathione peroxidase 4 (GPX4), resulting in the production of iron-independent reactive oxygen species. Ferroptosis is mediated by excess iron between cells. Ferric iron (Fe3+) binds to transferrin and is imported into cells through the membrane protein transferrin receptor 1 (TfR1). Then, Fe3+ is reduced to Fe2+ by reductase. Finally, excess intracellular iron generates ROS through the Fenton reaction, which triggers ferroptosis.
